Reaction catalysed:
- an acyl phosphate + H2O = a carboxylate + phosphate + H(+)
Rhea reactions: an acyl phosphate + H2O = a carboxylate + phosphate + H(+) (RHEA:14965)

Swiss-Prot proteins (271 in 263 organisms):
- Acaryochloris marina (strain MBIC 11017): acyP (B0C8Q6)
- Acidiphilium cryptum (strain JF-5): acyP (A5G1Y9)
- Acidothermus cellulolyticus (strain ATCC 43068 / DSM 8971 / 11B): acyP (A0LV84)
- Acidovorax sp. (strain JS42): acyP (A1WDC8)
- Actinobacillus pleuropneumoniae serotype 5b (strain L20): acyP (A3MYL5)
- Actinobacillus succinogenes (strain ATCC 55618 / DSM 22257 / CCUG 43843 / 130Z): acyP (A6VN24)
- Aeromonas hydrophila subsp. hydrophila (strain ATCC 7966 / DSM 30187 / BCRC 13018 / CCUG 14551 / JCM 1027 / KCTC 2358 / NCIMB 9240 / NCTC 8049): acyP (A0KKF3)
- Aeromonas salmonicida (strain A449): acyP (A4SML6)
- Aeropyrum pernix (strain ATCC 700893 / DSM 11879 / JCM 9820 / NBRC 100138 / K1): acyP (Q9YBK7)
- Albidiferax ferrireducens (strain ATCC BAA-621 / DSM 15236 / T118) (Rhodoferax ferrireducens): acyP (Q21YG7)
- Alcanivorax borkumensis (strain ATCC 700651 / DSM 11573 / NCIMB 13689 / SK2): acyP (Q0VPA8)
- Aliivibrio fischeri (strain ATCC 700601 / ES114) (Vibrio fischeri): acyP (Q5E4P9)
- Alkalilimnicola ehrlichii (strain ATCC BAA-1101 / DSM 17681 / MLHE-1): acyP (Q0ABB1)
- Anaeromyxobacter dehalogenans (strain 2CP-C): acyP (Q2INT8)
- Anaeromyxobacter sp. (strain Fw109-5): acyP (A7H8A3)
- Anas platyrhynchos (Mallard) (Anas boschas): ACYP2 (P14620)
- Archaeoglobus fulgidus (strain ATCC 49558 / DSM 4304 / JCM 9628 / NBRC 100126 / VC-16): acyP (O29440)
- Arthrobacter sp. (strain FB24): acyP (A0JTE5)
- Azoarcus olearius: acyP (A1KAG5)
- Azorhizobium caulinodans (strain ATCC 43989 / DSM 5975 / JCM 20966 / LMG 6465 / NBRC 14845 / NCIMB 13405 / ORS 571): acyP (A8I5S8)
- Bacillus licheniformis (strain ATCC 14580 / DSM 13 / JCM 2505 / CCUG 7422 / NBRC 12200 / NCIMB 9375 / NCTC 10341 / NRRL NRS-1264 / Gibson 46): acyP (Q65MJ1)
- Bacillus pumilus (strain SAFR-032): acyP (A8FAY5)
- Bacillus subtilis (strain 168): acyP (O35031)
- Bacillus velezensis (strain DSM 23117 / BGSC 10A6 / LMG 26770 / FZB42) (Bacillus amyloliquefaciens subsp. plantarum): acyP (A7Z2E2)
- Bifidobacterium longum (strain NCC 2705): acyP (Q8G4T0)
- Bordetella avium (strain 197N): acyP (Q2KTJ9)
- Bordetella bronchiseptica (strain ATCC BAA-588 / NCTC 13252 / RB50) (Alcaligenes bronchisepticus): acyP (Q7WDK7)
- Bordetella parapertussis (strain 12822 / ATCC BAA-587 / NCTC 13253): acyP (Q7W2L1)
- Borrelia garinii subsp. bavariensis (strain ATCC BAA-2496 / DSM 23469 / PBi) (Borreliella bavariensis): acyP (Q6ASQ0)
- Borreliella afzelii (strain PKo) (Borrelia afzelii): acyP (Q0SL54)
- Borreliella burgdorferi (strain ATCC 35210 / DSM 4680 / CIP 102532 / B31) (Borrelia burgdorferi): acyP (O50977)
- Bos taurus (Bovine): ACYP1 (P41500), ACYP2 (P07033)
- Bradyrhizobium diazoefficiens (strain JCM 10833 / BCRC 13528 / IAM 13628 / NBRC 14792 / USDA 110): acyP (Q89JL8)
- Burkholderia ambifaria (strain ATCC BAA-244 / DSM 16087 / CCUG 44356 / LMG 19182 / AMMD) (Burkholderia cepacia (strain AMMD)): acyP (Q0B602)
- Burkholderia cenocepacia (strain HI2424): acyP (A0B3Q5)
- Burkholderia lata (strain ATCC 17760 / DSM 23089 / LMG 22485 / NCIMB 9086 / R18194 / 383): acyP (Q39BD4)
- Burkholderia mallei (strain ATCC 23344): acyP (Q62A02)
- Burkholderia mallei (strain NCTC 10247): acyP (A3MGM0)
- Burkholderia orbicola (strain AU 1054): acyP (Q1BJL9)
- Burkholderia pseudomallei (strain 1710b): acyP (Q3JJ17)
- Burkholderia pseudomallei (strain 668): acyP (A3NNW7)
- Burkholderia pseudomallei (strain K96243): acyP (Q63IA7)
- Burkholderia thailandensis (strain ATCC 700388 / DSM 13276 / CCUG 48851 / CIP 106301 / E264): acyP (Q2T321)
- Burkholderia vietnamiensis (strain G4 / LMG 22486) (Burkholderia cepacia (strain R1808)): acyP (A4JK94)
- Caldanaerobacter subterraneus subsp. tengcongensis (strain DSM 15242 / JCM 11007 / NBRC 100824 / MB4) (Thermoanaerobacter tengcongensis): acyP (Q8R961)
- Caldivirga maquilingensis (strain ATCC 700844 / DSM 13496 / JCM 10307 / IC-167): acyP (A8MC09)
- Cavia porcellus (Guinea pig): ACYP2 (P35744)
- Chlorobaculum tepidum (strain ATCC 49652 / DSM 12025 / NBRC 103806 / TLS) (Chlorobium tepidum): acyP (Q8KG42)
- Chloroflexus aurantiacus (strain ATCC 29366 / DSM 635 / J-10-fl): acyP (A9WAI7)
- Chromohalobacter israelensis (strain ATCC BAA-138 / DSM 3043 / CIP 106854 / NCIMB 13768 / 1H11) (Chromohalobacter salexigens): acyP (Q1QWG7)
- Citrobacter koseri (strain ATCC BAA-895 / CDC 4225-83 / SGSC4696): acyP (A8AIA9)
- Clostridium acetobutylicum (strain ATCC 824 / DSM 792 / JCM 1419 / IAM 19013 / LMG 5710 / NBRC 13948 / NRRL B-527 / VKM B-1787 / 2291 / W): acyP (Q97FB0)
- Clostridium beijerinckii (strain ATCC 51743 / NCIMB 8052) (Clostridium acetobutylicum): acyP (A6M163)
- Clostridium perfringens (strain 13 / Type A): acyP (Q8XIZ0)
- Clostridium perfringens (strain ATCC 13124 / DSM 756 / JCM 1290 / NCIMB 6125 / NCTC 8237 / Type A): acyP (Q0TNY8)
- Clostridium perfringens (strain SM101 / Type A): acyP (Q0SRK7)
- Colwellia psychrerythraea (strain 34H / ATCC BAA-681) (Vibrio psychroerythus): acyP (Q482P4)
- Corynebacterium diphtheriae (strain ATCC 700971 / NCTC 13129 / Biotype gravis): acyP (Q6NGH6)
- Corynebacterium efficiens (strain DSM 44549 / YS-314 / AJ 12310 / JCM 11189 / NBRC 100395): acyP (Q8FP19)
- Corynebacterium glutamicum (strain ATCC 13032 / DSM 20300 / JCM 1318 / BCRC 11384 / CCUG 27702 / LMG 3730 / NBRC 12168 / NCIMB 10025 / NRRL B-2784 / 534): acyP (Q8NNW4)
- Corynebacterium glutamicum (strain R): acyP (A4QFD3)
- Coxiella burnetii (strain Dugway 5J108-111): acyP (A9KH12)
- Coxiella burnetii (strain RSA 493 / Nine Mile phase I): acyP (Q83AB0)
- Cronobacter sakazakii (strain ATCC BAA-894) (Enterobacter sakazakii): acyP (A7ME43)
- Cupriavidus metallidurans (strain ATCC 43123 / DSM 2839 / NBRC 102507 / CH34) (Ralstonia metallidurans): acyP (Q1LIH0)
- Cupriavidus necator (strain ATCC 17699 / DSM 428 / KCTC 22496 / NCIMB 10442 / H16 / Stanier 337) (Ralstonia eutropha): acyP (Q0K6H7)
- Cupriavidus pinatubonensis (strain JMP 134 / LMG 1197) (Cupriavidus necator (strain JMP 134)): acyP (Q46WU4)
- Dechloromonas aromatica (strain RCB): acyP (Q47GU0)
- Dehalococcoides mccartyi (strain ATCC BAA-2100 / JCM 16839 / KCTC 5957 / BAV1): acyP (A5FQM9)
- Dehalococcoides mccartyi (strain ATCC BAA-2266 / KCTC 15142 / 195) (Dehalococcoides ethenogenes (strain 195)): acyP (Q3Z7Q6)
- Dehalococcoides mccartyi (strain CBDB1): acyP (Q3ZXY7)
- Deinococcus geothermalis (strain DSM 11300 / CIP 105573 / AG-3a): acyP (Q1J123)
- Deinococcus radiodurans (strain ATCC 13939 / DSM 20539 / JCM 16871 / CCUG 27074 / LMG 4051 / NBRC 15346 / NCIMB 9279 / VKM B-1422 / R1): acyP (Q9RVU3)
- Drosophila melanogaster (Fruit fly): Acyp (P56544), Acyp2 (Q9VF36)
- Enterobacter sp. (strain 638): acyP (A4W8Y0)
- Enterococcus faecalis (strain ATCC 700802 / V583): acyP (Q831U6)
- Equus caballus (Horse): ACYP2 (P00818)
- Escherichia coli (strain K12): yccX (P0AB65)
- Escherichia coli O157:H7: yccX (P0AB66)
- Escherichia coli O1:K1 / APEC: yccX (A1A9N7)
- Escherichia coli O6:H1 (strain CFT073 / ATCC 700928 / UPEC): yccX (Q8FJ70)
- Fervidobacterium nodosum (strain ATCC 35602 / DSM 5306 / Rt17-B1): acyP (A7HMJ7)
- Frankia alni (strain DSM 45986 / CECT 9034 / ACN14a): acyP (Q0RDN6)
- Frankia casuarinae (strain DSM 45818 / CECT 9043 / HFP020203 / CcI3): acyP (Q2J6Z2)
- Gallus gallus (Chicken): ACYP1 (P07032), ACYP2 (P07031)
- Geobacillus kaustophilus (strain HTA426): acyP (Q5L2Y4)
- Geobacillus thermodenitrificans (strain NG80-2): acyP (A4IKB1)
- Geobacter metallireducens (strain ATCC 53774 / DSM 7210 / GS-15): acyP (Q39S27)
- Geobacter sulfurreducens (strain ATCC 51573 / DSM 12127 / PCA): acyP (Q74ES0)
- Geotalea uraniireducens (strain Rf4) (Geobacter uraniireducens): acyP (A5GA97)
- Gloeobacter violaceus (strain ATCC 29082 / PCC 7421): acyP (Q7NE87)
- Granulibacter bethesdensis (strain ATCC BAA-1260 / CGDNIH1): acyP (Q0BUL9)
- Hahella chejuensis (strain KCTC 2396): acyP (Q2SDN9)
- Haloarcula marismortui (strain ATCC 43049 / DSM 3752 / JCM 8966 / VKM B-1809) (Halobacterium marismortui): acyP (Q5V2Y4)
- Haloquadratum walsbyi (strain DSM 16790 / HBSQ001): acyP (Q18K02)
- Halorhodospira halophila (strain DSM 244 / SL1) (Ectothiorhodospira halophila (strain DSM 244 / SL1)): acyP (A1WUX3)
- Helicobacter hepaticus (strain ATCC 51449 / 3B1): acyP (Q7VJW4)
- Homo sapiens (Human): ACYP1 (P07311), ACYP2 (P14621)
- Klebsiella pneumoniae subsp. pneumoniae (strain ATCC 700721 / MGH 78578): acyP (A6T769)
- Koribacter versatilis (strain Ellin345): acyP (Q1IKJ2)
- Lacticaseibacillus paracasei (strain ATCC 334 / BCRC 17002 / CCUG 31169 / CIP 107868 / KCTC 3260 / NRRL B-441) (Lactobacillus paracasei): acyP (Q038C3)
- Lactiplantibacillus plantarum (strain ATCC BAA-793 / NCIMB 8826 / WCFS1) (Lactobacillus plantarum): acyP (Q88WR7)
- Lactobacillus gasseri (strain ATCC 33323 / DSM 20243 / BCRC 14619 / CIP 102991 / JCM 1131 / KCTC 3163 / NCIMB 11718 / NCTC 13722 / AM63): acyP (Q041W5)
- Lactobacillus johnsonii (strain CNCM I-12250 / La1 / NCC 533): acyP (Q74ID8)
- Lactococcus lactis subsp. lactis (strain IL1403) (Streptococcus lactis): acyP (Q9CHW2)
- Latilactobacillus sakei subsp. sakei (strain 23K) (Lactobacillus sakei subsp. sakei): acyP (Q38VU9)
- Legionella pneumophila (strain Corby): acyP (A5ID38)
- Legionella pneumophila (strain Lens): acyP (Q5WVG7)
- Legionella pneumophila (strain Paris): acyP (Q5X427)
- Legionella pneumophila subsp. pneumophila (strain Philadelphia 1 / ATCC 33152 / DSM 7513): acyP (Q5ZUC1)
- Leptospira interrogans serogroup Icterohaemorrhagiae serovar Lai (strain 56601): acyP (Q8EZ81)
- Leptospira interrogans serogroup Icterohaemorrhagiae serovar copenhageni (strain Fiocruz L1-130): acyP (Q72ML5)
- Leuconostoc mesenteroides subsp. mesenteroides (strain ATCC 8293 / DSM 20343 / BCRC 11652 / CCM 1803 / JCM 6124 / NCDO 523 / NBRC 100496 / NCIMB 8023 / NCTC 12954 / NRRL B-1118 / 37Y): acyP (Q03VF5)
- Levilactobacillus brevis (strain ATCC 367 / BCRC 12310 / CIP 105137 / JCM 1170 / LMG 11437 / NCIMB 947 / NCTC 947) (Lactobacillus brevis): acyP (Q03RM5)
- Ligilactobacillus salivarius (strain UCC118) (Lactobacillus salivarius): acyP (Q1WUK1)
- Listeria innocua serovar 6a (strain ATCC BAA-680 / CLIP 11262): acyP (Q92BX4)
- Listeria monocytogenes serotype 4b (strain F2365): acyP (Q71ZT9)
- Listeria monocytogenes serovar 1/2a (strain ATCC BAA-679 / EGD-e): acyP (Q8Y7A7)
- Listeria welshimeri serovar 6b (strain ATCC 35897 / DSM 20650 / CCUG 15529 / CIP 8149 / NCTC 11857 / SLCC 5334 / V8): acyP (A0AII3)
- Mannheimia succiniciproducens (strain KCTC 0769BP / MBEL55E): acyP (Q65UA8)
- Marinobacter nauticus (strain ATCC 700491 / DSM 11845 / VT8) (Marinobacter aquaeolei): acyP (A1TZV5)
- Meleagris gallopavo (Wild turkey): ACYP2 (P00821)
- Mesorhizobium japonicum (strain LMG 29417 / CECT 9101 / MAFF 303099) (Mesorhizobium loti (strain MAFF 303099)): acyP (Q985C8)
- Metallosphaera sedula (strain ATCC 51363 / DSM 5348 / JCM 9185 / NBRC 15509 / TH2): acyP (A4YHE5)
- Methanocella arvoryzae (strain DSM 22066 / NBRC 105507 / MRE50): acyP (Q0W6M8)
- Methanococcoides burtonii (strain DSM 6242 / NBRC 107633 / OCM 468 / ACE-M): acyP (Q12WD5)
- Methanospirillum hungatei JF-1 (strain ATCC 27890 / DSM 864 / NBRC 100397 / JF-1): acyP (Q2FNJ0)
- Methanothrix thermoacetophila (strain DSM 6194 / JCM 14653 / NBRC 101360 / PT) (Methanosaeta thermophila): acyP (A0B571)
- Methylococcus capsulatus (strain ATCC 33009 / NCIMB 11132 / Bath): acyP (Q60AX4)
- Moorella thermoacetica (strain ATCC 39073 / JCM 9320): acyP (Q2RJ59)
- Mus musculus (Mouse): Acyp1 (P56376), Acyp2 (P56375)
- Mycobacterium avium (strain 104): acyP (A0QJ63)
- Mycobacterium bovis (strain ATCC BAA-935 / AF2122/97): acyP (P69418)
- Mycobacterium bovis (strain BCG / Pasteur 1173P2): acyP (A1KMR7)
- Mycobacterium sp. (strain JLS): acyP (A3PXU3)
- Mycobacterium sp. (strain KMS): acyP (A1UED9)
- Mycobacterium sp. (strain MCS): acyP (Q1BAM3)
- Mycobacterium tuberculosis (strain ATCC 25177 / H37Ra): acyP (A5U6S8)
- Mycobacterium tuberculosis (strain ATCC 25618 / H37Rv): acyP (P9WQC9)
- Mycobacterium tuberculosis (strain CDC 1551 / Oshkosh): acyP (P9WQC8)
- Mycolicibacterium paratuberculosis (strain ATCC BAA-968 / K-10) (Mycobacterium paratuberculosis): acyP (Q73VM2)
- Mycolicibacterium smegmatis (strain ATCC 700084 / mc(2)155) (Mycobacterium smegmatis): acyP (A0QV24)
- Mycolicibacterium vanbaalenii (strain DSM 7251 / JCM 13017 / BCRC 16820 / KCTC 9966 / NRRL B-24157 / PYR-1) (Mycobacterium vanbaalenii): acyP (A1T739)
- Myxococcus xanthus (strain DK1622): acyP (Q1D0P6)
- Natronomonas pharaonis (strain ATCC 35678 / DSM 2160 / CIP 103997 / JCM 8858 / NBRC 14720 / NCIMB 2260 / Gabara) (Halobacterium pharaonis): acyP (Q3IPI5)
- Nitratidesulfovibrio vulgaris (strain ATCC 29579 / DSM 644 / CCUG 34227 / NCIMB 8303 / VKM B-1760 / Hildenborough) (Desulfovibrio vulgaris): acyP (Q72CU1)
- Nitratidesulfovibrio vulgaris (strain DP4) (Desulfovibrio vulgaris): acyP (A1VEL6)
- Nitrobacter hamburgensis (strain DSM 10229 / NCIMB 13809 / X14): acyP (Q1QLD8)
- Nitrobacter winogradskyi (strain ATCC 25391 / DSM 10237 / CIP 104748 / NCIMB 11846 / Nb-255): acyP (Q3SRU5)
- Nitrosococcus oceani (strain ATCC 19707 / BCRC 17464 / JCM 30415 / NCIMB 11848 / C-107): acyP (Q3JCP6)
- Nocardia farcinica (strain IFM 10152): acyP (Q5YS19)
- Nocardioides sp. (strain ATCC BAA-499 / JS614): acyP (A1SPV1)
- Nostoc sp. (strain PCC 7120 / SAG 25.82 / UTEX 2576): acyP (Q8YYH3)
- Oceanobacillus iheyensis (strain DSM 14371 / CIP 107618 / JCM 11309 / KCTC 3954 / HTE831): acyP (Q8ELH4)
- Oleidesulfovibrio alaskensis (strain ATCC BAA-1058 / DSM 17464 / G20) (Desulfovibrio alaskensis): acyP (Q30YK6)
- Oryctolagus cuniculus (Rabbit): ACYP2 (P00820)
- Paenarthrobacter aurescens (strain TC1): acyP (A1R3U5)
- Paraburkholderia xenovorans (strain LB400): acyP (Q13J37)
- Pasteurella multocida (strain Pm70): acyP (Q9CNN1)
- Pectobacterium atrosepticum (strain SCRI 1043 / ATCC BAA-672) (Erwinia carotovora subsp. atroseptica): acyP (Q6D6C4)
- Pediococcus pentosaceus (strain ATCC 25745 / CCUG 21536 / LMG 10740 / 183-1w): acyP (Q03G94)
- Pelotomaculum thermopropionicum (strain DSM 13744 / JCM 10971 / SI): acyP (A5D1R6)
- Petrotoga mobilis (strain DSM 10674 / SJ95): acyP (A9BHQ1)
- Photobacterium profundum (strain SS9): acyP (Q6LQ38)
- Photorhabdus laumondii subsp. laumondii (strain DSM 15139 / CIP 105565 / TT01) (Photorhabdus luminescens subsp. laumondii): acyP (Q7N5Z2)
- Picrophilus torridus (strain ATCC 700027 / DSM 9790 / JCM 10055 / NBRC 100828 / KAW 2/3): acyP (Q6L2I0)
- Polaromonas naphthalenivorans (strain CJ2): acyP (A1VW83)
- Pseudomonas aeruginosa (strain ATCC 15692 / DSM 22644 / CIP 104116 / JCM 14847 / LMG 12228 / 1C / PRS 101 / PAO1): acyP (Q9I504)
- Pseudomonas paraeruginosa (strain DSM 24068 / PA7) (Pseudomonas aeruginosa (strain PA7)): acyP (A6VA18)
- Pseudothermotoga lettingae (strain ATCC BAA-301 / DSM 14385 / NBRC 107922 / TMO) (Thermotoga lettingae): acyP (A8F4E8)
- Psychromonas ingrahamii (strain DSM 17664 / CCUG 51855 / 37): acyP (A1SWQ8)
- Pyrobaculum aerophilum (strain ATCC 51768 / DSM 7523 / JCM 9630 / CIP 104966 / NBRC 100827 / IM2): acyP (Q8ZXK6)
- Pyrobaculum arsenaticum (strain DSM 13514 / JCM 11321 / PZ6): acyP (A4WHP6)
- Pyrobaculum calidifontis (strain DSM 21063 / JCM 11548 / VA1): acyP (A3MU96)
- Pyrobaculum islandicum (strain DSM 4184 / JCM 9189 / GEO3): acyP (A1RU25)
- Pyrococcus abyssi (strain GE5 / Orsay): acyP (Q9UY47)
- Pyrococcus furiosus (strain ATCC 43587 / DSM 3638 / JCM 8422 / Vc1): acyP (Q8U414)
- Pyrococcus horikoshii (strain ATCC 700860 / DSM 12428 / JCM 9974 / NBRC 100139 / OT-3): acyP (P84142)
- Ralstonia nicotianae (strain ATCC BAA-1114 / GMI1000) (Ralstonia solanacearum): acyP1 (Q8Y2W3), acyP2 (Q8XU24)
- Rattus norvegicus (Rat): Acyp2 (P35745)
- Rhizobium etli (strain ATCC 51251 / DSM 11541 / JCM 21823 / NBRC 15573 / CFN 42): acyP (Q2K7M8)
- Rhizobium johnstonii (strain DSM 114642 / LMG 32736 / 3841) (Rhizobium leguminosarum bv. viciae): acyP (Q1MFT8)
- Rhizobium meliloti (strain 1021) (Ensifer meliloti) (Sinorhizobium meliloti): acyP (Q92TK9)
- Rhizorhabdus wittichii (strain DSM 6014 / CCUG 31198 / JCM 15750 / NBRC 105917 / EY 4224 / RW1) (Sphingomonas wittichii): acyP (A5VFP2)
- Rhodococcus jostii (strain RHA1): acyP (Q0S2D6)
- Rhodopseudomonas palustris (strain ATCC BAA-98 / CGA009): acyP (Q6N510)
- Rhodopseudomonas palustris (strain BisA53): acyP (Q07L15)
- Rhodopseudomonas palustris (strain BisB18): acyP (Q211P4)
- Rhodopseudomonas palustris (strain BisB5): acyP (Q135C2)
- Rhodospirillum rubrum (strain ATCC 11170 / ATH 1.1.1 / DSM 467 / LMG 4362 / NCIMB 8255 / S1): acyP (Q2RQZ4)
- Roseiflexus sp. (strain RS-1): acyP (A5UQ40)
- Rubrobacter xylanophilus (strain DSM 9941 / JCM 11954 / NBRC 16129 / PRD-1): acyP (Q1AXW6)
- Saccharolobus solfataricus (strain ATCC 35092 / DSM 1617 / JCM 11322 / P2) (Sulfolobus solfataricus): acyP (Q97ZL0)
- Saccharophagus degradans (strain 2-40 / ATCC 43961 / DSM 17024): acyP (Q21FZ9)
- Saccharopolyspora erythraea (strain ATCC 11635 / DSM 40517 / JCM 4748 / NBRC 13426 / NCIMB 8594 / NRRL 2338): acyP (A4FMH0)
- Salinibacter ruber (strain DSM 13855 / M31): acyP (Q2S0V7)
- Salmonella arizonae (strain ATCC BAA-731 / CDC346-86 / RSK2980): yccX (A9MHS1)
- Salmonella paratyphi A (strain ATCC 9150 / SARB42): yccX (Q5PGB8)
- Salmonella typhi: yccX (Q8XGT4)
- Salmonella typhimurium (strain LT2 / SGSC1412 / ATCC 700720): yccX (Q7CQS9)
- Serratia proteamaculans (strain 568): acyP (A8GCM9)
- Shewanella amazonensis (strain ATCC BAA-1098 / SB2B): acyP (A1S579)
- Shewanella oneidensis (strain ATCC 700550 / JCM 31522 / CIP 106686 / LMG 19005 / NCIMB 14063 / MR-1): acyP (Q8EEW0)
- Shigella boydii serotype 4 (strain Sb227): yccX (Q31YN1)
- Shigella flexneri: yccX (Q83LL9)
- Sinorhizobium medicae (strain WSM419) (Ensifer medicae): acyP (A6UH73)
- Sodalis glossinidius (strain morsitans): acyP (Q2NU62)
- Solibacter usitatus (strain Ellin6076): acyP (Q01Q91)
- Sorangium cellulosum (strain So ce56) (Polyangium cellulosum (strain So ce56)): acyP (A9FGA8)
- Staphylococcus aureus (strain COL): acyP (Q5HG16)
- Staphylococcus aureus (strain MRSA252): acyP (Q6GH04)
- Staphylococcus aureus (strain MSSA476): acyP (Q6G9F7)
- Staphylococcus aureus (strain MW2): acyP (Q7A0X1)
- Staphylococcus aureus (strain Mu3 / ATCC 700698): acyP (A7X283)
- Staphylococcus aureus (strain Mu50 / ATCC 700699): acyP (Q99U83)
- Staphylococcus aureus (strain N315): acyP (Q7A5P1)
- Staphylococcus aureus (strain NCTC 8325 / PS 47): acyP (Q2FYM9)
- Staphylococcus aureus (strain Newman): acyP (A6QGV5)
- Staphylococcus aureus (strain USA300): acyP (Q2FH34)
- Staphylococcus aureus (strain bovine RF122 / ET3-1): acyP (Q2YY14)
- Staphylococcus haemolyticus (strain JCSC1435): acyP (Q4L6A9)
- Streptomyces avermitilis (strain ATCC 31267 / DSM 46492 / JCM 5070 / NBRC 14893 / NCIMB 12804 / NRRL 8165 / MA-4680): acyP (Q82JU5)
- Streptomyces coelicolor (strain ATCC BAA-471 / A3(2) / M145): acyP (Q9ZBQ3)
- Sulfolobus acidocaldarius (strain ATCC 33909 / DSM 639 / JCM 8929 / NBRC 15157 / NCIMB 11770): acyP (Q4J8X9)
- Sulfurisphaera tokodaii (strain DSM 16993 / JCM 10545 / NBRC 100140 / 7) (Sulfolobus tokodaii): acyP (Q971Z4)
- Sus scrofa (Pig): ACYP1 (P24540), ACYP2 (P00819)
- Synechococcus sp. (strain CC9311): acyP (Q0IBG0)
- Synechococcus sp. (strain CC9605): acyP (Q3AIC0)
- Synechococcus sp. (strain CC9902): acyP (Q3AYW4)
- Synechococcus sp. (strain JA-2-3B'a(2-13)) (Cyanobacteria bacterium Yellowstone B-Prime): acyP (Q2JNH2)
- Synechococcus sp. (strain RCC307): acyP (A5GS00)
- Synechococcus sp. (strain WH7803): acyP (A5GM25)
- Syntrophobacter fumaroxidans (strain DSM 10017 / MPOB): acyP (A0LI66)
- Syntrophotalea carbinolica (strain DSM 2380 / NBRC 103641 / GraBd1) (Pelobacter carbinolicus): acyP (Q3A2F4)
- Syntrophus aciditrophicus (strain SB): acyP (Q2LTM9)
- Thermobifida fusca (strain YX): acyP (Q47S76)
- Thermococcus kodakarensis (strain ATCC BAA-918 / JCM 12380 / KOD1) (Pyrococcus kodakaraensis (strain KOD1)): acyP (Q5JDG7)
- Thermofilum pendens (strain DSM 2475 / Hrk 5): acyP (A1RZ22)
- Thermoplasma volcanium (strain ATCC 51530 / DSM 4299 / JCM 9571 / NBRC 15438 / GSS1): acyP (Q97CT1)
- Thermotoga maritima (strain ATCC 43589 / DSM 3109 / JCM 10099 / NBRC 100826 / MSB8): acyP (Q9X1Q0)
- Thermotoga petrophila (strain ATCC BAA-488 / DSM 13995 / JCM 10881 / RKU-1): acyP (A5IM19)
- Thermus thermophilus (strain ATCC 27634 / DSM 579 / HB8): acyP (Q5SKS6)
- Thermus thermophilus (strain ATCC BAA-163 / DSM 7039 / HB27): acyP (Q72L64)
- Thiobacillus denitrificans (strain ATCC 25259 / T1): acyP (Q3SKG9)
- Treponema denticola (strain ATCC 35405 / DSM 14222 / CIP 103919 / JCM 8153 / KCTC 15104): acyP (Q73PK2)
- Trichormus variabilis (strain ATCC 29413 / PCC 7937) (Anabaena variabilis): acyP (Q3M4K7)
- Vibrio cholerae serotype O1 (strain ATCC 39315 / El Tor Inaba N16961): acyP (Q9KSA4)
- Vibrio cholerae serotype O1 (strain ATCC 39541 / Classical Ogawa 395 / O395): acyP (A5F8G9)
- Vibrio parahaemolyticus serotype O3:K6 (strain RIMD 2210633): acyP (Q87P91)
- Vibrio vulnificus (strain CMCP6): acyP (Q8D994)
- Vibrio vulnificus (strain YJ016): acyP (Q7ML77)
- Xanthomonas campestris pv. campestris (strain 8004): acyP (Q4URB1)
- Xanthomonas campestris pv. campestris (strain ATCC 33913 / DSM 3586 / NCPPB 528 / LMG 568 / P 25): acyP (Q8PC73)
- Xanthomonas citri pv. citri (strain 306): acyP (Q8PNV0)
- Xanthomonas euvesicatoria pv. vesicatoria (strain 85-10) (Xanthomonas campestris pv. vesicatoria): acyP (Q3BX12)
- Xanthomonas oryzae pv. oryzae (strain KACC10331 / KXO85): acyP (Q5GWQ4)
- Xanthomonas oryzae pv. oryzae (strain MAFF 311018): acyP (Q2NZV7)
- Xenopus laevis (African clawed frog): acyp1 (Q6DE05)
- Xenopus tropicalis (Western clawed frog) (Silurana tropicalis): acyp1 (Q28FK7), acyp2 (Q5EBE1)
- Yersinia enterocolitica serotype O:8 / biotype 1B (strain NCTC 13174 / 8081): acyP (A1JMX0)
- Yersinia pestis bv. Antiqua (strain Nepal516): acyP (Q1CGL9)
- Yersinia pseudotuberculosis serotype I (strain IP32953): acyP (Q66CD9)
- Yersinia pseudotuberculosis serotype O:1b (strain IP 31758): acyP (A7FJR7)

This is EC 3.6.1.7, acylphosphatase.
Other names: acylphosphate phosphohydrolase
Class: Hydrolases (EC 3.-.-.-) > Acting on acid anhydrides (EC 3.6.-.-) > In phosphorus-containing anhydrides (EC 3.6.1.-)
